Pathway figure: Potential mechanisms by which exercise intervenes in insulin resistance through mitochondria-associated membranes
Paper: Mitochondria-Associated Membranes as Key Regulators in Cellular Homeostasis and the Potential Impact of Exercise on Insulin Resistance. Xi Li, et al. Int J Mol Sci. 2024 Mar;25(6). PMC10970480, F3
Possible Homo sapiens genes, matched automatically to the figure's text: MCU, TG, MFN2, FUNDC1, FIS1

Caption: The potential mechanisms by which exercise intervenes in insulin resistance through mitochondria-associated membranes. Mechanisms of exercise intervention on insulin resistance(IR) via mitochondria-associated membranes (MAMs)-Ca2+ pathway: (1) Exercise stimulation triggers a mechanism that repairs MAMs structure, leading to an increase in MAMs-associated Ca2+ channels within cells, promoting mitochondrial Ca2+ absorption, and inhibiting cytoplasmic Ca2+ deposition, thereby alleviating IR. (2) Exercise directly upregulates the expression of MAMs-associated Ca2+ channel proteins (IP3Rs/RyRs/MCU), promoting mitochondrial Ca2+ absorption, decreasing cytoplasmic Ca2+ deposition, and alleviating IR. (3) Exercise activates the MAMs-related Ca2+ signaling pathway (G protein/IP3/IP3R), induces Ca2+ signal transduction, promotes GLUT4 translocation to the plasma membrane, and enhances muscle glucose uptake, thus alleviating IR. Mechanisms of exercise intervention on IR via MAMs-lipid homeostasis pathway: (1) Exercise reduces DAG levels by repairing the MAMs structure, thereby alleviating IR. (2) Exercise alleviates IR by promoting the restoration of the MAMs structure in obesity or T2DM, inhibiting TG formation. (3) Exercise alleviates IR by repairing the MAMs structure, alleviating ectopic deposition of ceramides in obese and T2DM.Mechanisms of exercise intervention on IR via MAMs-mitochondrial biogenesis pathway: Exercise promotes MAMs structural or functional repair by activating mTORC2, thereby increasing mitochondrial biogenesis caused by upregulation of PGC-1α expression, ultimately alleviating IR. Mechanisms of exercise intervention on IR via MAMs-mitochondrial dynamics pathway: (1) Exercise promotes MAMs structural repair by upregulating FUNDC1 expression, leading to increased Fis1 expression, inhibition of mitochondrial excessive fusion, and ultimately alleviation of IR. (2) Exercise promotes MAMs structural repair by upregulating Mfn2 expression, preventing excessive mitochondrial fission-induced IR. (3) Exercise alleviates high-sugar- and high-fat-induced IR by activating AMPK, downregulating FUNDC1 expression, inhibiting MAMs enrichment, preventing excessive mitochondrial fission. Mechanisms of exercise intervention on IR via MAMs-mitophagy path-way: (1) Exercise causes a compensatory increase in the formation of MAMs by upregulating the expression of FUNDC1 to obtain higher levels of mitophagy, thereby alleviating high-fat diet-induced IR. (2) Exercise promotes MAMs formation by upregulating Parkin expression, thereby enhancing mitophagy and alleviating IR. Mechanisms of exercise intervention on IR via MAMs-endoplasmic reticulum Stress pathway: Exercise alleviates IR by upregulating the expression of Mfn2, promoting the repair of MAMs structure to improve ERS
